STEEP1 (Homo sapiens): relations recorded in Comparative Toxicogenomics Database
Gene-to-gene relations here were derived automatically, often by joining two papers through a shared chemical. They need not mean that one gene acts on the other.

STEEP1 has its expression controlled by INS [PMID 28628672].
STEEP1 is affected by 3-isobutyl-1-methyl-7H-xanthine [PMID 28628672]; 4,4'-sulfonyldiphenol [PMID 28628672]; Copper [PMID 24690739]; Resveratrol [PMID 23557933]; atrazine [PMID 22378314]; benzo[a]pyrene [PMID 27901495, 32717239]; bisphenol A [PMID 28628672]; bisphenol F [PMID 28628672]; cadmium dichloride [PMID 26472689, 33453195]; dexamethasone [PMID 28628672]; disodium selenite [PMID 18175754]; disulfiram [PMID 24690739]; entinostat [PMID 27188386]; gallic acid [PMID 34408198]; indometacin [PMID 28628672]; sunitinib [PMID 31533062]; valproic acid [PMID 23179753, 27188386].